# alpha-selinene synthase
EC 4.2.3.198
Class: Lyases > Carbon-oxygen lyases > Acting on phosphates
Systematic name: (2E,6E)-farnesyl-diphosphate diphosphate-lyase (cyclizing, alpha-selinene-forming)
Also called: LfTPS2 (gene name)

## Reaction
* (2E,6E)-farnesyl diphosphate = alpha-selinene + diphosphate

## Reactions in KEGG
* trans,trans-Farnesyl diphosphate <=> alpha-Selinene + Diphosphate (R12260)

## Substrates
* (2E,6E)-farnesyl diphosphate

## Products
* alpha-selinene; diphosphate

## Comment
* The enzyme from the plant Ocimum basilicum (sweet basil) also produces beta-selinene while that from Liquidambar formosana (Formosan sweet gum) also produces traces of aromadendrene.

## Orthologs
* alpha-selinene synthase (TPS2, SES, K23172)

## History
* EC 4.2.3.198 created 2018

## References
* Iijima Y et al. The biochemical and molecular basis for the divergent patterns in the biosynthesis of terpenes and phenylpropenes in the peltate glands of three cultivars of basil. Plant Physiol 136:3724-36 (2004) PMID:15516500
* Chuang L et al. Identification, Functional Characterization, and Seasonal Expression Patterns of Five Sesquiterpene Synthases in Liquidambar formosana. J Nat Prod 81:1162-1172 (2018) PMID:29746128
